Relations of Homo sapiens PLAC1 in Comparative Toxicogenomics Database, through Pathway Commons
Pathway Commons computed the links between genes from records about chemicals. Many just mean that two genes share a chemical or a treatment in the cited papers.

PLAC1 has its expression controlled by EGF [PMID 24758408]; FGF7; NOG [PMID 27188386].
PLAC1 is affected by 17beta-estradiol [PMID 24758408, 31614463]; 2,3,7,8-tetrachlorodibenzodioxine [PMID 21296121, 33387578]; 2-(2-amino-3-methoxyphenyl)chromen-4-one [PMID 15803460]; 4,4'-sulfonyldiphenol [PMID 31601247]; Aflatoxin B2 alpha [PMID 30157460]; Arsenic Trioxide [PMID 22521957]; BKM120 [PMID 36139627]; Lactic Acid [PMID 30851411]; aldehyde [PMID 25014914]; all-trans-retinoic acid [PMID 23724009]; beta-naphthoflavone [PMID 32858204]; bisphenol A [PMID 32387340, 35220427]; butanal [PMID 26079696]; cadmium atom [PMID 31738976]; calcitriol [PMID 21592394]; dorsomorphin [PMID 27188386]; entinostat [PMID 26272509, 27188386]; pentanal [PMID 26079696]; propanal [PMID 26079696]; sodium arsenite [PMID 25879800]; sotorasib [PMID 36139627]; sunitinib [PMID 31533062]; testosterone [PMID 21592394]; titanium dioxide [PMID 34973136]; trametinib [PMID 36139627].
PLAC1 is affected by trichostatin A [PMID 24935251]; triclosan [PMID 30510588]; urethane [PMID 28818685]; valproic acid [PMID 23179753, 24383497, 24935251, 25979313, 26272509, 27188386 and 1 more]; vorinostat [PMID 27188386]; wortmannin [PMID 15803460].